# The DUF2637 (DUF2637) Family (TC 9.B.383)

Transporter Classification Database family. Class 9: Incompletely Characterized Transport Systems; subclass 9.B: Putative transport proteins. 3 transport systems.

9.B.383.1.1  Uncharacterized protein of 442 aas and 3 or 4 N-terminal TMSs.
  Example: UP of Streptomyces albulus

9.B.383.1.2  DUF2637 domain-containing protein of 327 aas and 4 N-terminal TMSs.
  Example: DUF2637 protein of Kineococcus sp. T90

9.B.383.1.3  DUF2637 domain-containing protein of 273 aas and 4 N-terminal TMSs.
  Example: DUF2637 protein of Actinocorallia herbida